MNXR122454: reaction in the MetaNetX namespace

Reaction: 3-O-digalloyl-1,2,4,6-tetra-O-beta-D-galloylglucose (MNXM10072) + 1-O-galloyl-beta-D-glucose (MNXM726679) = D-glucose (MNXM1364061) + 3-O-trigalloyl-1,2,4,6-tetra-O-beta-D-galloylglucose (MNXM14609)
Mass and charge balanced.
EC numbers: 2.3.1

The same reaction in each source database:
- MetaCyc RXN-8726: 3-O-digalloyl-1,2,4,6-tetra-O-beta-D-galloylglucose + 1-O-galloyl-beta-D-glucose => 3-O-trigalloyl-1,2,4,6-tetra-O-beta-D-galloylglucose + D-glucopyranose
- ModelSEED rxn42708: beta-Glucogallin + 3-O-digalloyl-1,2,4,6-tetra-O-beta-D-galloylglucose = D-Glucose + 3-O-trigalloyl-1,2,4,6-tetra-O-beta-D-galloylglucose
